TNF‐A/TNFR1 mediates the major signaling pathway of necroptosis
Advances in the Study of Necroptosis in Vascular Dementia: Focus on Blood–Brain Barrier and Neuroinflammation. Yuemin Qiu, et al. CNS Neurosci Ther. 2025 Feb;31(2). PMC11802338, F2

TNF‐α/TNFR1 mediates the major signaling pathway of necroptosis. The binding of TNFR1 to TNF trimer leads to the formation of complex I at the cytoplasmic membrane consisting of TRADD, TRAF2, RIPK1, CYLD, and cIAP1/cIAP2. cIAP1/cIAP2 ubiquitinates RIPK1, activates the IKK complex, leading to the activation of NF‐κB and the activation of survival pathways. In the absence of cIAP1/cIAP2, RIPK1, TRADD, FADD, and caspase‐8 form complex IIa. The high local concentration of pro‐caspase 8 induces caspase 8 activation through autocleavage and trans‐cleavage from other active caspases. Caspase 8 then cleaves caspase 3 and caspase 7 and then induces apoptosis. When caspase‐8 activity is inhibited, complex IIb becomes the dominant signaling pathway. RIPK1, RIPK3, and MLKL form necrosomes and accelerate the polymerization of MLKL to form oligomers that are transported to the plasma membrane. MLKL binds to phosphatidylinositol phosphates on the inner membrane, disrupting the integrity of the cell membrane and leading to the release of intracellular contents. This process leads to cell swelling, rupture, and ultimately cell necroptosis

Possible Homo sapiens genes, matched automatically to the figure's text: TAB2, TNF, TRAF2, TRADD, FADD, C7
